Reaction: H(+) + octadecanoate + 1-octadecanoyl-sn-glycero-3-phosphoethanolamine = 1,2-distearoylphosphatidylethanolamine + H2O
Mass and charge balanced.

The same reaction in each source database:
- BiGG: H+ + Octadecanoate (n-C18:0) + 1-Acyl-sn-glycero-3-phosphoethanolamine (n-C18:0) = H2O H2O + Phosphatidylethanolamine (dioctadecanoyl, n-C18:0)
- BiGG: 1-Acyl-sn-glycero-3-phosphoethanolamine (n-C18:0) + H+ + Octadecanoate (n-C18:0) = H2O H2O + Phosphatidylethanolamine (dioctadecanoyl, n-C18:0)
- VMH: Water + phosphatidylethanolamine (dioctadecanoyl, n-C18:0) => h + octadecanoate (n-C18:0) + 1-Acyl-sn-glycero-3-phosphoethanolamine (n-C18:0)

Names: Phospholipase A2 (18:0/18:0) (phosphatidylethanolamine); Phospholipase A2 (phosphatidylethanolamine, n-C18:0) (periplasm)

Source identifiers: BiGG PLA2PE_STC_STC_c, BiGG PLIPA2E180pp, VMH PLIPA2E180
MetaNetX MNXR143296
